EC 2.3.1.48: histone acetyltransferase (BRENDA) (part 21 of 26)

Variants (continued):
- C304A (site-directed mutagenesis, the mutant shows activity and pH-dependence similar to the wild-type enzyme); Saccharomyces cerevisiae [Berndsen 2007]
- C304S (site-directed mutagenesis, the mutant shows 97.4% reduced histone H4 acetylation at pH 8.0 compared to the wild-type Esa1); Saccharomyces cerevisiae [Decker 2008]
- C304S (site-directed mutagenesis, the mutant shows reduced activity compared to the wild-type enzyme); Saccharomyces cerevisiae [Berndsen 2007]
- C304S/E338Q (site-directed mutagenesis, the mutant protein is intrinsically unstable and catalytically inactive, the mutant cell is lethal); Saccharomyces cerevisiae [Decker 2008]
- C306A (site-directed mutagenesis of Sas3, exchange in zinc finger motif, remaining activity: 11.1% of wild-type activity); Saccharomyces cerevisiae [Takechi 1999]
- C323A (site-directed mutagenesis of Sas3, exchange in zinc finger motif, no remaining activity); Saccharomyces cerevisiae [Takechi 1999]
- C732W (mutation abolishes the binding to histone H3); Arabidopsis thaliana [Qian 2012]
- C740W (mutation abolishes the binding to histone H3); Arabidopsis thaliana [Qian 2012]
- C746A (site-directed mutagenesis, mutation in the HAT domain, leads to only slightly reduced catalytic activity, but highly reduced cyclin D1 transcription in the cells); Homo sapiens [Hilton 2005]
- D214A (site-directed mutagenesis, increased turnover); Saccharomyces cerevisiae [Langer 2001]
- D277N (strong decrease in catalytic efficiency); Homo sapiens [Wu 2012]
- D287A/D288A (mutation does not substantially change the shape of the kcat-pH profile, suggesting these conserved residues do not function as base catalysts for histone acetylation); Saccharomyces cerevisiae [Albaugh 2010]
- D287N (mutation does not substantially change the shape of the kcat-pH profile, suggesting these conserved residues do not function as base catalysts for histone acetylation); Saccharomyces cerevisiae [Albaugh 2010]
- D288N (mutation does not substantially change the shape of the kcat-pH profile, suggesting these conserved residues do not function as base catalysts for histone acetylation. Mutant reveals a dramatic 1000fold decrease in kcat/Km for acetyl-CoA); Saccharomyces cerevisiae [Albaugh 2010]
- D343V (site-directed mutagenesis, the mutant shows reduced histone H4 acetylation compared to the wild-type Esa1); Saccharomyces cerevisiae [Decker 2008]
- D551G/V582A/D639E (random and site-directed mutagenesis); Homo sapiens [Leemhuis 2008]
- D62A (4fold increase in Km value); Homo sapiens [Wu 2012]
- D639V (random mutagenesis); Homo sapiens [Leemhuis 2008]
- D924A (mutation in conserved residues in the histone acetyltransferase domain, abolishes the in vitro acetyltransferase activity); Arabidopsis thaliana [Qian 2012]
- E173Q (site-directed mutagenesis, 500-600 decrease in turnover, no effect on substrate binding, Glu173 is the general base catalyst); Saccharomyces cerevisiae [Langer 2001]
- E187Q (strong decrease in catalytic efficiency); Homo sapiens [Wu 2012]
- E276Q (strong decrease in catalytic efficiency); Homo sapiens [Wu 2012]
- E299K/E300K/D301K (similar activity toward H3 in comparison to wild-type enzyme, more than 10fold reduction in activation by chaperone Vps75); Saccharomyces cerevisiae [Kolonko 2010]
- E338Q (site-directed mutagenesis, the mutant shows 200fold reduced kcat at pH 7.5 compared to the wild-type enzyme); Saccharomyces cerevisiae [Berndsen 2007]
- E338Q (site-directed mutagenesis, the mutant shows 99.5% reduced histone H4 acetylation at pH 8.0 compared to the wild-type Esa1, recombinant Esa1-E338Q displays detectable HATactivity at elevated pH of 9.2); Saccharomyces cerevisiae [Decker 2008]
- E355stop (site-directed mutagenesis of the Gn5 gene, inactive mutant, the loss of either dGcn5 or dAda2a function results in similar chromosome structural and developmental defects, in dAda2a mutants, the nucleosomal H4 acetylation at lysines 12 and 5 is significantly reduced, while the acetylation established by dAda2b-containing Gcn5 complexes at H3 lysines 9 and 14 is unaffected, overview); Drosophila melanogaster [Ciurciu 2006]
- E374A/E378A (similar activity toward H3 in comparison to wild-type enzyme); Saccharomyces cerevisiae [Kolonko 2010]
- E374K/E378K (similar activity toward H3 in comparison to wild-type enzyme, more than 10fold reduction in activation by chaperone Vps75); Saccharomyces cerevisiae [Kolonko 2010]
- E451Stop (mutation results in the silencing of 35S-NPTII but not the RD29A-LUC transgene); Arabidopsis thaliana [Qian 2012]
- E611K (random mutagenesis); Homo sapiens [Leemhuis 2008]
- E649D (random mutagenesis); Homo sapiens [Leemhuis 2008]
- E64A (6fold increase in Km value); Homo sapiens [Wu 2012]
- E703G the point mutation ablates enzymatic activity, dominant-negative form of GCN5b. Replication arrest observed in ddHAGCN5b(E703G) parasites is due to a reduction in histone acetylation, which in turn leads to dysregulation of the transcriptome; Toxoplasma gondii [Wang 2014]
- E742Q (site-directed mutagenesis, mutation in the HAT domain, leads to only slightly reduced catalytic activity, but highly reduced cyclin D1 transcription in the cells); Homo sapiens [Hilton 2005]
- E941Q (mutation in conserved residues in the histone acetyltransferase domain, abolishes the in vitro acetyltransferase activity); Arabidopsis thaliana [Qian 2012]
- F124A (site-directed mutagenesis); Bacillus subtilis [Carabetta 2019]
- F129A (site-directed mutagenesis); Bacillus subtilis [Carabetta 2019]
- F605L (random mutagenesis); Homo sapiens [Leemhuis 2008]
- G429E (site-directed mutagenesis of Sas3, exchange in acetyl-CoA binding motif, no remaining activity); Saccharomyces cerevisiae [Takechi 1999]
- G431A (site-directed mutagenesis of Sas3, exchange in acetyl-CoA binding motif, nearly no remaining activity: 0.8% of wild-type activity); Saccharomyces cerevisiae [Takechi 1999]
- G485 (a HBO1 mutant, which contains a mutation of an invariant glycine in the histone acetyltransferase domain that abolishes enzymatic activity); Homo sapiens [Miotto 2010]
- G657E (site-directed mutagenesis, loss-of-function mutation in the HAT catalytic domain of MOZ, mutation of the HAT catalytic domain affects B-lineage differentiation and hematopoietic stem/progenitor cell frequencies, analysis of hematopoietic cell populations in HAT-/-, HAT-/+, and HAT+/+ mice, overview. The HAT activity of MOZ is essential for maintaining the functionality of hematopoietic stem cells); Mus musculus [Perez-Campo 2009]
- G88A (site-directed mutagenesis, yfmKG88A is found to phenocopy the yfmK mutant most closely in vivo. HbsK41Q is able to bypass the yfmKG88A phenotype, suggesting that the cognate protein is catalytically inactive); Bacillus subtilis [Carabetta 2019]
- G923/925D (site-directed mutagenesis, mutation in the HAT domain, leads to only slightly reduced catalytic activity, but highly reduced cyclin D1 transcription in the cells); Homo sapiens [Hilton 2005]
- H145A (site-directed mutagenesis, altered peptide binding); Saccharomyces cerevisiae [Langer 2001]
- H319A (site-directed mutagenesis of Sas3, exchange in zinc finger motif, nearly no remaining activity: 1.2% of wild-type activity); Saccharomyces cerevisiae [Takechi 1999]
- H524Q (random mutagenesis); Homo sapiens [Leemhuis 2008]
- H592R (random mutagenesis); Homo sapiens [Leemhuis 2008]
- H600R (random mutagenesis); Homo sapiens [Leemhuis 2008]
- I511T/M529I (random and site-directed mutagenesis); Homo sapiens [Leemhuis 2008]
- K1358A (site directed mutagenesis of lysine 1358 of the p300 acetyltransferase domain reveals that inhibitor binds via a hydrogen bond to this lysine residue in the wild-type, in the mutant no binding leads to total loss of acetyltransferase activity); Homo sapiens [Ravindra 2009]
- K136R (site-directed mutagenesis, mutant K136R fails to acetylate itself); Homo sapiens [Vo 2020]
- K136R (site-directed mutagenesis, that lacks autoacetylation, the mutant shows wild-type NAT activity); Homo sapiens [Vo 2020]
- K262Q (mutant does support growth of yeast cells); Saccharomyces cerevisiae [Yuan 2012]
- K262R (mutant does not support growth of yeast cells, mutant is catalytically inactive); Saccharomyces cerevisiae [Yuan 2012]
- K274R (mutant is catalytically inactive); Homo sapiens [Yuan 2012]
- K428A (site-directed mutagenesis of Sas3, exchange in acetyl-CoA binding motif, remaining activity: 55.9% of wild-type activity); Saccharomyces cerevisiae [Takechi 1999]
- K542E/D601G/Y612C (random and site-directed mutagenesis); Homo sapiens [Leemhuis 2008]
- K542E/D639E (random and site-directed mutagenesis); Homo sapiens [Leemhuis 2008]
- K56Q (mutation of the acetylation site of histone H3, the mutant shows CAG repeat contractions similar to the wild-type enzyme); Saccharomyces cerevisiae [Yang 2010]
- K56R (mutation of the acetylation site of histone H3, regulation of H3K56 acetylation plays a role in preventing CAG repeat contractions, but may not account for the full effect of deleting the RTT109 gene); Saccharomyces cerevisiae [Yang 2010]
- K627R/D639E (random and site-directed mutagenesis); Homo sapiens [Leemhuis 2008]
- L254P (esa1 mutant (reduced histone H4 acetylation) at 36°C (restrictive temperature) is sensitive to 6-azauracil (inhibitor impeding elongation by lowering nucleotide pools) but shows little effect at 30°C (permissive temperature), gene length dependent defects in transcription); Saccharomyces cerevisiae [Ginsburg 2009]
- L357H (site-directed mutagenesis, the mutant shows 41% reduced histone H4 acetylation compared to the wild-type Esa1); Saccharomyces cerevisiae [Decker 2008]
- L503P/D601G (random and site-directed mutagenesis); Homo sapiens [Leemhuis 2008]
- L503P/D601G/Y612C (random and site-directed mutagenesis); Homo sapiens [Leemhuis 2008]
- M942A (mutation in conserved residues in the histone acetyltransferase domain, diminishes the in vitro acetyltransferase activity); Arabidopsis thaliana [Qian 2012]
- N504I/Q519L/V572A/V582A (random and site-directed mutagenesis); Homo sapiens [Leemhuis 2008]
- P655R (random mutagenesis); Homo sapiens [Leemhuis 2008]
- Q426A (site-directed mutagenesis of Sas3, exchange in acetyl-CoA binding motif, remaining activity: 38.6% of wild-type activity); Saccharomyces cerevisiae [Takechi 1999]
- Q519R (random mutagenesis); Homo sapiens [Leemhuis 2008]
- R82A/Y122F (site-directed mutagenesis, the dominant-negative (DN) mutant lacks acetyltransferase activity. The DN mutant includes two mutations R82A and Y122F, which inhibit the binding of acetyl-CoA to hARD1/NAA10 and consequently suppresses its acetyltransferase activity. The DN mutant fails to acetylate itself); Homo sapiens [Vo 2020]
- R82A/Y122F (site-directed mutagenesis, the enzyme mutant shows highly reduced lysine acetyltransferase activity with aurora kinase A as substrate); Homo sapiens [Lu Vo 2017]
- R82A/Y122F (site-directed mutagenesis, the mutant shows highly reduced NAT activity compared to wild-type); Homo sapiens [Vo 2020]
- S1834A (site-directed mutagenesis, the mutant shows no histone acetylation and ICAM-1 gene expression, overview); Homo sapiens [Huang 2005]
- S1834E (site-directed mutagenesis, the mutant shows no histone acetylation and ICAM-1 gene expression, overview); Homo sapiens [Huang 2005]
- T535A/D551G (random and site-directed mutagenesis); Homo sapiens [Leemhuis 2008]
- T612G site-directed mutagenesis, the mutant is able to activate a series of alkynyl and azido acyl-CoA for histone acylation. Residue Thr612 is conserved in the PCAF/GCN5 family; Homo sapiens [Han 2017]
- V582A (random mutagenesis); Homo sapiens [Leemhuis 2008]
- V582A/D639E (random and site-directed mutagenesis); Homo sapiens [Leemhuis 2008]
- V582A/Y612C (random and site-directed mutagenesis); Homo sapiens [Leemhuis 2008]
- V582D (random mutagenesis); Homo sapiens [Leemhuis 2008]
- V582D/D639V (random and site-directed mutagenesis); Homo sapiens [Leemhuis 2008]
- W199A (3fold increase in Km value); Homo sapiens [Wu 2012]
- W66R (site-directed mutagenesis, the mutant shows reduced histone H4 acetylation compared to the wild-type Esa1); Saccharomyces cerevisiae [Decker 2008]
- Y1467F (the mutant shows a 150fold reduction in catalytic activity relative to wild-type enzyme); Homo sapiens [Karukurichi 2010]
- Y430A (site-directed mutagenesis of Sas3, exchange in acetyl-CoA binding motif, remaining activity: 16.7% of wild-type activity); Saccharomyces cerevisiae [Takechi 1999]
- Y430L (site-directed mutagenesis of Sas3, exchange in acetyl-CoA binding motif, remaining activity: 87.0% of wild-type activity); Saccharomyces cerevisiae [Takechi 1999]
- Y612C (random mutagenesis); Homo sapiens [Leemhuis 2008]
- Y612C/P655R (random and site-directed mutagenesis); Homo sapiens [Leemhuis 2008]
- Y638A (mutant of PCAF catalytic domain, increased Km and decreased kcat compared to wild-type); Homo sapiens [Poux 2002]
- Y891F (site-directed mutagenesis, catalytically inactive mutant, stable binding of unacetylated histone H4, useful for purification of the histone protein); Mus musculus [Toleman 2006]
- Y89A (site-directed mutagenesis); Bacillus subtilis [Carabetta 2019]

Subunits:
- ATAC2, mass spectrometric analysis; Homo sapiens [Guelman 2009]
- HBO1 consists of the N-terminal domain (NTD) and the conserved C-terminal MYST domain. The NTD of HBO1 consists of a number of loops and a small part of the helix. The structure is highly flexible, which may provide abundant conformation changes for HBO1 activity regulation or protein binding. The MYST domain of HBO1 contains two typical sites for molecule binding, the acetyl-CoA-binding site and histone tail binding site; Homo sapiens, Mus musculus [Lan 2020]
- MOZ encodes a large multidomain protein that contains, among others, 2 domains shown to interact with the transcription factor Runx1, a C4H3 domain also referred to as plant homeodomain, an atypical Cys(2)-His-Cys (C2HC) zinc finger domain with a putative nucleosome-binding activity, and a region with homology to the active acetyl-CoA binding site of several HAT proteins; Mus musculus [Perez-Campo 2009]
- NCOAT contains a motif similar to the histone binding domain in the MYST family of HATs, a zinc finger-like motif responsible for substrate recognition; Mus musculus [Toleman 2006]
- NuA4 is a multi-subunit complex, composed of the essential catalytic subunit Esa1, five other essential subunits Act1, Arp4, Epl1, Swc4, Tra1, and seven non-essential subunits Eaf1, Eaf3, Eaf5, Eaf6, Eaf7, Yaf9, and Yng2. Molecular and structural dissection has revealed NuA4 to be modular in nature, assembly of its multiple sub-complexes depends on the Eaf1 subunit; Saccharomyces cerevisiae [Rollins 2017]
- PfGCN5 may exist as the catalytic subunit of histone acyltransferase complexes in Plasmodium; Plasmodium falciparum [Fan 2004]
- ability of HATs to form distinct multi-subunit complexes. The SAGA complex contains the histone ubiquitin protease Ubp8 and the histone acetyltransferase Gcn5; Saccharomyces cerevisiae [Berndsen 2008]
- ability of HATs to form distinct multi-subunit complexes. The human NuA4 complex contains Tip60, but also ATM, a DNA damage related kinase. HAT interacting partners appear to regulate HAT activity by altering substrate specificity, targeting to specific loci, enhancing acetyltransferase activity, restricting access of non-target proteins, and coordinating the multiple enzyme activities of the complex; Homo sapiens [Berndsen 2008]
- besides the male-specific lethal, MSL, HAT complex, MOF is also a component of the second HAT complex, designated the non-specific lethal, NSL complex, subunit composition of the NSL complex, overview. Two of its subunits,WD repeat domain 5, WDR5, and host cell factor 1, HCF1, are shared with members of the MLL/SET family of histone H3 lysine 4 methyltransferase complexes, and a third subunit, MCRS1, is shared with the human INO80 chromatin-remodeling complex; Homo sapiens [Cai 2009]
- domain organization of the MYST family HATs, overview; Arabidopsis thaliana [Latrasse 2008]
- enzyme interacts with c-Myb, the interaction is dependent on the isoform TIP60 acetyltransferase domain and c-Myb transactivation domain; Homo sapiens [Zhao 2012]
- enzyme is the catalytic subunit of the male-specific lethal hiostone acetyltransferase complex NSL, which is composed of nine subunits. Two of its subunits,WD-repeat domain WDR5 and host cell factor HCF1, are shared with members of the MLL/SET family of histone H3 lysine 4 methyltransferase complexes, and a third subunit, MCRS1, is shared with the human INO80 chromatin-remodeling complex. Assembly of the enzyme into MSL or NSL complexes controls its substrate specificity; Homo sapiens [Cai 2009]
- functional domains of p300 include CH1, CH2, CH3, HAT domain, and Q/P-rich region, domain organization, overview; Homo sapiens [Arif 2009]
- high mobility group domain-containing protein And-1 forms a complex with both histone H3 and isoform Gcn5. Downregulation of And-1 results in Gcn5 degradation, leading to the reduction of histone H3K9 and H3K56 acetylation. And-1 overexpression stabilizes Gcn5 through protein-protein interactions in vivo; Homo sapiens [Li 2012b]
- histone acetyltransferase CLOCK forms complexes containing the TBP component of transcription complex TFIID and forms complexes with infected cell proteins ICP4, ICP27, and ICP22. Interactions with TBP and ICP4 occur at relatively late times after infection; Human alphaherpesvirus 1 [Kalamvoki 2011]
- isoform IDM1 is predicted to have a metal-binding domain, a plant homeo finger domain and an N-acetyltransferase domain. The plant homeo finger of IDM1 specifically binds the N-terminal tail of histone H3 and the binding is inhibited by H3K4 di- or trimethylation; Arabidopsis thaliana [Qian 2012]
- isoform Rtt109 and histone chaperone Vps75 form a stable complex with nanomolar binding affinity; Saccharomyces cerevisiae [Albaugh 2010]
- size-exclusion analysis reveals that most recombinant hARD1/NAA10 form oligomers over time, resulting in the loss of KAT activity. After purification, rhARD1/NAA10 mainly exists in a high oligomeric state and has only a few monomers. The NAT activity is highest for the monomeric enzyme, about 2fold higher compared to the oligomeric enzyme and about 20% higher compared to the dimeric enzyme; Homo sapiens [Vo 2020]
- tGCN5 is comprised of five alpha-helices and six beta-strands, with N-terminal and C-terminal regions separated by a deep hydrophobic cleft, structure, overview. Phe125 and Phe164 interact with the substrate, but are not directly involved in the acetylation reaction, while residues Glu122, Val123 and Tyr160 are critical for catalysis; Tetrahymena thermophila [Voloshchuk 2009]
- the oligomeric recombinant hARD1/NAA10 loses the ability for lysine acetylation, while the monomeric form clearly shows lysine acetylation activity in vitro; Homo sapiens [Vo 2020]
- x * 39366, RmtA, calculation from nucleotide sequence; Aspergillus nidulans [Trojer 2004]
- x * 43000, recombinant Ada2/Ada3/Gcn5-enzyme complex, SDS-PAGE, x * 43200, recombinant Piccolo NuA4-enzyme complex, SDS-PAGE; Saccharomyces cerevisiae [Barrios 2007]
- x * 50000, SDS-PAGE; Plasmodium falciparum [Kumar 2017]
- x * 61042, RmtB, calculation from nucleotide sequence; Aspergillus nidulans [Trojer 2004]
- dimer (1 * 45000 + 1 * 50000, enzyme form B, SDS-PAGE); Zea mays [Eberharter 1996, Lusser 1999]
- dimer 1 * 45000 + 1 * 62000, enzyme form I, SDS-PAGE; Sus scrofa [Attisano 1990]
- dimer 1 * 50000 + 1 * 40000, enzyme form II, SDS-PAGE; Sus scrofa [Attisano 1990]
- dimer or tetramer (the enzyme exists as dimer in solution and self-assembles into tetramer in the spermine-, spermidine- and kanamycin-bound form); Acinetobacter baumannii [Tomar 2020]
- homodimer (2 * 16000, SDS-PAGE); Acinetobacter baumannii [Tomar 2020]
- homodimer (the dimer interface includes a domain swapping where strand beta7 of subunit A is located between strands beta5 and beta6 of subunit B, forming an antiparallel beta-sheet); Pseudomonas aeruginosa [Shin 2017]
- monomer (active form); Homo sapiens [Vo 2020]
- multimer the NuA4 histone acetyltransferase complex is composed of at least ACT1, ARP4, EAF3, EAF5, EAF6, EAF7, EPL1, ESA1, SWC4, TRA1, VID21, YAF9 and YNG2 subunits; Saccharomyces cerevisiae [Dacquay 2017]
- trimer (1 * 44000 + 1 * 75000 + 1 * 29000, the SAS complex consists of Sas2, Sas4 and Sas5, mass spectrometry analysis); Saccharomyces cerevisiae [Shia 2005]
- trimer (heterotrimeric HAT-B complex in which Hat2 bridges Hat1 and Hif1 proteins); Saccharomyces cerevisiae [Poveda 2004]

References:
[Attisano 1990] Attisano, L.; Lewis, P.N. Purification and characterization of two porcine liver nuclear histone acetyltransferases (1990), J. Biol. Chem., 265, 3949-3955.
[Eberharter 1996] Eberharter, A.; Lechner, T.; Goralik-Schramel, M.; Loidl, P. Purification and characterization of the cytoplasmic histone acetyltransferase B of maize embryos (1996), FEBS Lett., 386, 75-81.
[Takechi 1999] Takechi, S.; Nakayama, T. Sas3 is a histone acetyltransferase and requires a zinc finger motif (1999), Biochem. Biophys. Res. Commun., 266, 405-410.
[Lusser 1999] Lusser, A.; Eberharter, A.; Loidl, A.; Goralik-Schramel, M.; Horngacher, M.; Haas, H.; Loidl, P. Analysis of the histone acetyltransferase B complex of maize embryos (1999), Nucleic Acids Res., 27, 4427-4435.
[Langer 2001] Langer, M.R.; Tanner, K.G.; Denu, J.M. Mutational analysis of conserved residues in the GCN5 family of histone acetyltransferases (2001), J. Biol. Chem., 276, 31321-31331.
[Poux 2002] Poux, A.N.; Cebrat, M.; Kim, C.M.; Cole, P.A.; Marmorstein, R. Structure of the GCN5 histone acetyltransferase bound to a bisubstrate inhibitor (2002), Proc. Natl. Acad. Sci. USA, 99, 14065-14070.
[Trojer 2004] Trojer, P.; Dangl, M.; Bauer, I.; Graessle, S.; Loidl, P.; Brosch, G. Histone methyltransferases in Aspergillus nidulans: evidence for a novel enzyme with a unique substrate specificity (2004), Biochemistry, 43, 10834-10843.
[Fan 2004] Fan, Q.; An, L.; Cui, L. Plasmodium falciparum histone acetyltransferase, a yeast GCN5 homologue involved in chromatin remodeling (2004), Eukaryot. Cell, 3, 264-276.
[Poveda 2004] Poveda, A.; Pamblanco, M.; Tafrov, S.; Tordera, V.; Sternglanz, R.; Sendra, R. Hif1 is a component of yeast histone acetyltransferase B, a complex mainly localized in the nucleus (2004), J. Biol. Chem., 279, 16033-16043.
[Shia 2005] Shia, W.J.; Osada, S.; Florens, L.; Swanson, S.K.; Washburn, M.P.; Workman, J.L. Characterization of the yeast trimeric-SAS acetyltransferase complex (2005), J. Biol. Chem., 280, 11987-11994.
[Berndsen 2007] Berndsen, C.E.; Albaugh, B.N.; Tan, S.; Denu, J.M. Catalytic mechanism of a MYST family histone acetyltransferase (2007), Biochemistry, 46, 623-629.
[Toleman 2006] Toleman, C.A.; Paterson, A.J.; Kudlow, J.E. The histone acetyltransferase NCOAT contains a zinc finger-like motif involved in substrate recognition (2006), J. Biol. Chem., 281, 3918-3925.
[Barrios 2007] Barrios, A.; Selleck, W.; Hnatkovich, B.; Kramer, R.; Sermwittayawong, D.; Tan, S. Expression and purification of recombinant yeast Ada2/Ada3/Gcn5 and Piccolo NuA4 histone acetyltransferase complexes (2007), Methods, 41, 271-277.
[Hilton 2005] Hilton, T.L.; Li, Y.; Dunphy, E.L.; Wang, E.H. TAF1 histone acetyltransferase activity in Sp1 activation of the cyclin D1 promoter (2005), Mol. Cell. Biol., 25, 4321-4332.
[Huang 2005] Huang, W.C.; Chen, C.C. Akt phosphorylation of p300 at Ser-1834 is essential for its histone acetyltransferase and transcriptional activity (2005), Mol. Cell. Biol., 25, 6592-6602.
[Ciurciu 2006] Ciurciu, A.; Komonyi, O.; Pankotai, T.; Boros, I.M. The Drosophila histone acetyltransferase Gcn5 and transcriptional adaptor Ada2a are involved in nucleosomal histone H4 acetylation (2006), Mol. Cell. Biol., 26, 9413-9423.
[Voloshchuk 2009] Voloshchuk, N.; Zhu, A.Y.; Snydacker, D.; Montclare, J.K. Positional effects of monofluorinated phenylalanines on histone acetyltransferase stability and activity (2009), Bioorg. Med. Chem. Lett., 19, 5449-5451.
[Perez-Campo 2009] Perez-Campo, F.M.; Borrow, J.; Kouskoff, V.; Lacaud, G. The histone acetyl transferase activity of monocytic leukemia zinc finger is critical for the proliferation of hematopoietic precursors (2009), Blood, 113, 4866-4874.
[Latrasse 2008] Latrasse, D.; Benhamed, M.; Henry, Y.; Domenichini, S.; Kim, W.; Zhou, D.X.; Delarue, M. The MYST histone acetyltransferases are essential for gametophyte development in Arabidopsis (2008), BMC Plant Biol., 8, 121.
[Berndsen 2008] Berndsen, C.E.; Denu, J.M. Catalysis and substrate selection by histone/protein lysine acetyltransferases (2008), Curr. Opin. Struct. Biol., 18, 682-689.
[Yang 2010] Yang, J.H.; Freudenreich, C.H. The Rtt109 histone acetyltransferase facilitates error-free replication to prevent CAG/CTG repeat contractions (2010), DNA Repair, 9, 414-420.
[Leemhuis 2008] Leemhuis, H.; Nightingale, K.P.; Hollfelder, F. Directed evolution of a histone acetyltransferase - enhancing thermostability, whilst maintaining catalytic activity and substrate specificity (2008), FEBS J., 275, 5635-5647.
[Decker 2008] Decker, P.V.; Yu, D.Y.; Iizuka, M.; Qiu, Q.; Smith, M.M. Catalytic-site mutations in the MYST family histone acetyltransferase Esa1 (2008), Genetics, 178, 1209-1220.
[Karukurichi 2010] Karukurichi, K.R.; Wang, L.; Uzasci, L.; Manlandro, C.M.; Wang, Q.; Cole, P.A. Analysis of p300/CBP histone acetyltransferase regulation using circular permutation and semisynthesis (2010), J. Am. Chem. Soc., 132, 1222-1223.
[Ravindra 2009] Ravindra, K.C.; Selvi, B.R.; Arif, M.; Reddy, B.A.; Thanuja, G.R.; Agrawal, S.; Pradhan, S.K.; Nagashayana, N.; Dasgupta, D.; Kundu, T.K. Inhibition of lysine acetyltransferase KAT3B/p300 activity by a naturally occurring hydroxynaphthoquinone, plumbagin (2009), J. Biol. Chem., 284, 24453-24464.
[Cai 2009] Cai, Y.; Jin, J.; Swanson, S.K.; Cole, M.D.; Choi, S.H.; Florens, L.; Washburn, M.P.; Conaway, J.W.; Conaway, R.C. Subunit composition and substrate specificity of a MOF-containing histone acetyltransferase distinct from the male-specific lethal (MSL) complex (2009), J. Biol. Chem., 285, 4268-4272.
[Arif 2009] Arif, M.; Pradhan, S.K.; Thanuja, G.R.; Vedamurthy, B.M.; Agrawal, S.; Dasgupta, D.; Kundu, T.K. Mechanism of p300 specific histone acetyltransferase inhibition by small molecules (2009), J. Med. Chem., 52, 267-277.
[Guelman 2009] Guelman, S.; Kozuka, K.; Mao, Y.; Pham, V.; Solloway, M.J.; Wang, J.; Wu, J.; Lill, J.R.; Zha, J. The double-histone-acetyltransferase complex ATAC is essential for mammalian development (2009), Mol. Cell. Biol., 29, 1176-1188.
[Ginsburg 2009] Ginsburg, D.S.; Govind, C.K.; Hinnebusch, A.G. NuA4 lysine acetyltransferase Esa1 is targeted to coding regions and stimulates transcription elongation with Gcn5 (2009), Mol. Cell. Biol., 29, 6473-6487.
[Miotto 2010] Miotto, B.; Struhl, K. HBO1 histone acetylase activity is essential for DNA replication licensing and inhibited by geminin (2010), Mol. Cell, 37, 57-66.
[Albaugh 2010] Albaugh, B.N.; Kolonko, E.M.; Denu, J.M. Kinetic mechanism of the Rtt109-Vps75 histone acetyltransferase-chaperone complex (2010), Biochemistry, 49, 6375-6385.
[Yuan 2012] Yuan, H.; Rossetto, D.; Mellert, H.; Dang, W.; Srinivasan, M.; Johnson, J.; Hodawadekar, S.; Ding, E.C.; Speicher, K.; Abshiru, N.; Perry, R.; Wu, J.; Yang, C.; Zheng, Y.G.; Speicher, D.W.; Thibault, P.; Verreault, A.; Johnson, F.B.; Berger, S.L.; Sternglanz, R.; McMahon, S.B.; Cote, J.; Marmorstein, R. MYST protein acetyltransferase activity requires active site lysine autoacetylation (2012), EMBO J., 31, 58-70.
[Zhao 2012] Zhao, H.; Jin, S.; Gewirtz, A.M. The histone acetyltransferase TIP60 interacts with c-Myb and inactivates its transcriptional activity in human leukemia (2012), J. Biol. Chem., 287, 925-934.
[Kalamvoki 2011] Kalamvoki, M.; Roizman, B. The histone acetyltransferase CLOCK is an essential component of the herpes simplex virus 1 transcriptome that includes TFIID, ICP4, ICP27, and ICP22 (2011), J. Virol., 85, 9472-9477.
[Li 2012b] Li, Y.; Jaramillo-Lambert, A.N.; Yang, Y.; Williams, R.; Lee, N.H.; Zhu, W. And-1 is required for the stability of histone acetyltransferase Gcn5 (2012), Oncogene, 31, 643-652.
[Kolonko 2010] Kolonko, E.M.; Albaugh, B.N.; Lindner, S.E.; Chen, Y.; Satyshur, K.A.; Arnold, K.M.; Kaufman, P.D.; Keck, J.L.; Denu, J.M. Catalytic activation of histone acetyltransferase Rtt109 by a histone chaperone (2010), Proc. Natl. Acad. Sci. USA, 107, 20275-20280.
[Wu 2012] Wu, H.; Moshkina, N.; Min, J.; Zeng, H.; Joshua, J.; Zhou, M.M.; Plotnikov, A.N. Structural basis for substrate specificity and catalysis of human histone acetyltransferase 1 (2012), Proc. Natl. Acad. Sci. USA, 109, 8925-8930.
[Qian 2012] Qian, W.; Miki, D.; Zhang, H.; Liu, Y.; Zhang, X.; Tang, K.; Kan, Y.; La, H.; Li, X.; Li, S.; Zhu, X.; Shi, X.; Zhang, K.; Pontes, O.; Chen, X.; Liu, R.; Gong, Z.; Zhu, J. A histone acetyltransferase regulates active DNA demethylation in Arabidopsis (2012), Science, 336, 1445-1448.
[Wang 2014] Wang, J.; Dixon, S.E.; Ting, L.M.; Liu, T.K.; Jeffers, V.; Croken, M.M.; Calloway, M.; Cannella, D.; Hakimi, M.A.; Kim, K.; Sullivan, W.J. Lysine acetyltransferase GCN5b interacts with AP2 factors and is required for Toxoplasma gondii proliferation (2014), PLoS Pathog., 10, e1003830.
[Han 2017] Han, Z.; Chou, C.W.; Yang, X.; Bartlett, M.G.; Zheng, Y.G. Profiling cellular substrates of lysine acetyltransferases GCN5 and p300 with orthogonal labeling and click chemistry (2017), ACS Chem. Biol., 12, 1547-1555 .
[Shin 2017] Shin, S.; Choe, J. Crystal structure of Pseudomonas aeruginosa N-acetyltransferase PA4534 (2017), Biochem. Biophys. Res. Commun., 487, 236-240 .
[Tomar 2020] Tomar, J.; Hosur, R. Polyamine acetylation and substrate-induced oligomeric states in histone acetyltransferase of multiple drug resistant Acinetobacter baumannii (2020), Biochimie, 168, 268-276 .
[Lan 2020] Lan, R.; Wang, Q. Deciphering structure, function and mechanism of lysine acetyltransferase HBO1 in protein acetylation, transcription regulation, DNA replication and its oncogenic properties in cancer (2020), Cell. Mol. Life Sci., 77, 637-649 .
[Kumar 2017] Kumar, A.; Bhowmick, K.; Vikramdeo, K.; Mondal, N.; Subbarao, N.; Dhar, S. Designing novel inhibitors against histone acetyltransferase (HAT  GCN5) of Plasmodium falciparum (2017), Eur. J. Med. Chem., 138, 26-37 .
[Dacquay 2017] Dacquay, L.; Flint, A.; Butcher, J.; Salem, D.; Kennedy, M.; Kaern, M.; Stintzi, A.; Baetz, K. NuA4 lysine acetyltransferase complex contributes to phospholipid homeostasis in Saccharomyces cerevisiae (2017), G3 (Bethesda), 7, 1799-1809 .
[Vo 2020] Vo, T.T.L.; Park, J.H.; Lee, E.J.; Nguyen, Y.T.K.; Han, B.W.; Nguyen, H.T.T.; Mun, K.C.; Ha, E.; Kwon, T.K.; Kim, K.W.; Jeong, C.H.; Seo, J.H. Characterization of lysine acetyltransferase activity of recombinant human ARD1/NAA10 (2020), Molecules, 25, 588 .
[Lu Vo 2017] Lu Vo, T.; Park, J.; Seo, J.; Lee, E.; Choi, H.; Bae, S.; Le, H.; An, S.; Lee, H.; Wee, H.; Kim, K. ARD1-mediated aurora kinase A acetylation promotes cell proliferation and migration (2017), Oncotarget, 8, 57216-57230 .
[Rollins 2017] Rollins, M.; Huard, S.; Morettin, A.; Takuski, J.; Pham, T.T.; Fullerton, M.D.; Cote, J.; Baetz, K. Lysine acetyltransferase NuA4 and acetyl-CoA regulate glucose-deprived stress granule formation in Saccharomyces cerevisiae (2017), PLoS Genet., 13, e1006626 .
[Carabetta 2019] Carabetta, V.J.; Greco, T.M.; Cristea, I.M.; Dubnau, D. YfmK is an Nepsilon-lysine acetyltransferase that directly acetylates the histone-like protein HBsu in Bacillus subtilis (2019), Proc. Natl. Acad. Sci. USA, 116, 3752-3757 .